Ligand: compound 11q [PMID: 19433355]
Type: synthetic organic

Targets:
mGlu1 receptor [Grm1] (allosteric modulator, negative; pKi 8.5; rat; PMID 19433355)
mGlu1 receptor [GRM1] (allosteric modulator, negative; pIC50 9.1; human; PMID 19433355)